Curated chemical-gene interactions, Comparative Toxicogenomics Database
Organism: Homo sapiens

The compound results in increased metabolism of protein:
- SOD1 (PMID 15096637)

Interactions in context:
- the compound inhibits the reaction [Tetradecanoylphorbol Acetate results in increased activity of MPO protein] (PMID 3030588)

Effects on cell and tissue processes:
- the compound results in increased cell death, in Neurons, Cell Line, Tumor (PMID 23868305)
- (22R, 25R)-20alpha-spirost-5-en-3beta-yl hexanoate inhibits the reaction [the compound results in decreased mitochondrial cytochrome c oxidase assembly], in Cell Line, Tumor, Mitochondria (PMID 16787656)
- the compound results in decreased mitochondrial cytochrome c oxidase assembly, in Cell Line, Tumor, Mitochondria (PMID 16787656)
- the compound inhibits the reaction [[Arsenic Trioxide co-treated with Ascorbic Acid co-treated with Disulfiram] results in increased positive regulation of cell death], in Pancreas, Cell Line, Tumor (PMID 24126434)
- the compound inhibits the reaction [[Arsenic Trioxide co-treated with Ascorbic Acid co-treated with Disulfiram] results in increased positive regulation of superoxide anion generation], in Pancreas, Cell Line, Tumor (PMID 24126434)
- [Oligomycins co-treated with the compound] affects regulation of mitochondrial membrane potential, in HeLa Cells (PMID 28673964)

Compound: Potassium Cyanide (MeSH D011190)
